MNXR112062: iodide peroxidase

Reaction: iodide + H(+) + Thyroglobulin 3-Iodotyrosine = [Thyroglobulin]-L-tyrosine + diiodine
Mass and charge balanced.
Compounds:
- iodide (MNXM1371248; chebi:16382), I, charge -1, SMILES [I-]
- H(+) (MNXM1; mnx:PROTON), H, charge 1, SMILES [H+]
- Thyroglobulin 3-Iodotyrosine (MNXM5953; chebi:80692), C10H9IN2O3*2, charge 0, SMILES [*]NC(=O)[C@H](CC1=CC=C(O)C(I)=C1)NC([*])=O
- [Thyroglobulin]-L-tyrosine (MNXM22083; keggC:C16733), C10H10N2O3*2, charge 0, SMILES [*]NC(=O)[C@H](CC1=CC=C(O)C=C1)NC([*])=O
- diiodine (MNXM945; chebi:17606), I2, charge 0, SMILES II
EC numbers: 1.11.1.8 (iodide peroxidase)

The same reaction in each source database:
- KEGG R08520: [Thyroglobulin]-L-tyrosine + Iodine <=> [Thyroglobulin]-3-iodo-L-tyrosine + Hydroiodic acid
